CRADD: innate immunity interactions
Curated in InnateDB. Organism: Homo sapiens.

APP interacts with CRADD (physical association). protein array, PMID 21832049